# mating-type protein A1
KEGG ortholog K09358
Symbol: MATA1

Pathways:
* Meiosis - yeast (map04113)

Functional classification:
* KEGG Orthology (KO) > Brite Hierarchies > Protein families: genetic information processing > Transcription factors
* Transcription factors > Eukaryotic type > Helix-turn-helix > Homeo domain other

Genes in model organisms:
* Saccharomyces cerevisiae (budding yeast): HMRA1

References:
* Johnson PR et al. Degradation signal masking by heterodimerization of MATalpha2 and MATa1 blocks their mutual destruction by the ubiquitin-proteasome pathway. Cell 94:217-27 (1998) PMID:9695950
